Relations of Homo sapiens AHCYL2 in HumanCyc, through Pathway Commons
Pathway Commons derived these pairs by rule from the database's reactions. Any PMIDs belong to those reactions, and may not test the pair.

AHCYL2 catalyses a step that follows the step catalysed by ALKBH8 [PMID 20123966]; ASMT [PMID 20688166]; CARM1 [PMID 17218272]; CMTR1 [PMID 20713356]; CMTR2 [PMID 21310715]; COMT [PMID 6693904, 7082642, 7703232, 17880176]; COQ3 [PMID 10777520]; COQ5; DIMT1; DNMT1; DNMT3A; DNMT3B; EMG1; GAMT [PMID 8651275]; GNMT; HNMT [PMID 8145732]; ICMT; INMT [PMID 2897456, 10552930]; LCMT2; METTL1; METTL14; METTL3; N6AMT1 [PMID 21193388]; NNMT; NSUN2 [PMID 17071714].
AHCYL2 catalyses a step that follows the step catalysed by NTMT1 [PMID 20481588]; PCMT1; PEMT; PNMT [PMID 11900856, 13863458]; PRMT1 [PMID 9545638]; PRMT2 [PMID 19405910]; PRMT3 [PMID 17439947]; PRMT5 [PMID 11152681]; PRMT6 [PMID 11724789]; PRMT7 [PMID 15044439]; PRMT8 [PMID 17925405]; PRMT9 [PMID 25737013]; RNMT [PMID 10347220]; TFB1M; TFB2M; TOMT; TPMT [PMID 8316220]; TRDMT1 [PMID 16424344]; TRMT1; TRMT112 [PMID 20123966, 21193388]; TRMT2A; TRMT2B; TRMT44; TRMT5; TRMT61A.
AHCYL2 catalyses a step that follows the step catalysed by TRMT61B; TYW3; WDR4.
AHCYL2 catalyses a step that precedes the step catalysed by ADA [PMID 6947796, 12381379, 15016824]; ADK [PMID 970863].